Pathway figure: Schematic view of the ferroptosis pathway, illustrating the roles of iron, lipid peroxidation and ROS metabolism
Paper: Oxidative Stress‐Related Programmed Cell Death in Male Infertility: Focussing on Ferroptosis. Nafiseh Sanei‐Ataabadi, et al. J Cell Mol Med. 2026 May;30(10). PMC13239397, F4
Automatic matches of the figure's words to Homo sapiens gene names (unchecked): TF, STEAP3, GCH1, GPX4, DHODH, LPCAT3, ACSL4, LOX, ACSL3

Caption: A schematic view of the ferroptosis pathway, illustrating the roles of iron, lipid peroxidation and ROS metabolism. System Xc‐ plays a crucial role in facilitating the uptake of cystine by cells. This process involves the conversion of cystine to cysteine by cystine reductase, which is an essential precursor in the synthesis of GSH. A reduction in GSH levels indirectly deactivates GPX4, leading to an accumulation of lipid peroxides that disrupt membrane integrity and ultimately result in ferroptosis. Transferrin‐bound circulating iron (Fe3+) is transported into cells via TFR1 and localises in endosomes, where it is converted to Fe2+. Simultaneously, HO‐1 increases intracellular iron levels by breaking down heme into Fe2+. The released Fe2+ enters a labile iron pool, with excess iron being stored in ferritin. The labile iron pool triggers the formation of •OH through the Fenton reaction, promoting ferroptosis by peroxidising phospholipid polyunsaturated fatty acids (PL‐PUFAs). The production of PL‐PUFAs by ACSL4 and LPCAT3 is crucial in promoting lipid peroxidation, which can be further oxidised to LOOH through either non‐enzymatic (Fenton reaction) or enzymatic (LOX) processes. SCD1 and SREBP1 convert SFAs into MUFAs, which are then transformed into acyl‐CoA esters by ACSL3. These esters can substitute PUFAs in cell membranes, thereby decreasing lipid peroxidation. FSP1 and DHODH reduce CoQ to its active form CoQH2 in the plasma and mitochondrial membranes, respectively, both contributing to the suppression of lipid peroxidation. Additionally, Nrf2 activates the GCH1/BH4 pathway to lower ROS production
